Organism: Homo sapiens
Source: UniProt family, family

Members (2):
1. TRMT12, TRMT5

Category: Class I-like SAM-binding methyltransferase superfamily, TRM5/TYW2